MNXR136130: Fatty acyl CoA peroxisomal transport via ABC system

Reaction: (9Z)-octadecenoyl-CoA [side 1] + H(+) [side 1] + ADP [side 1] + phosphate [side 1] = (9Z)-octadecenoyl-CoA [side 2] + ATP [side 1] + H2O [side 1]
Mass and charge balanced. Transport between compartments.
Compounds:
- (9Z)-octadecenoyl-CoA (MNXM1364155; chebi:57387), C39H64N7O17P3S, charge -4, SMILES CCCCCCCC/C=C\CCCCCCCC(=O)SCCNC(=O)CCNC(=O)[C@H](O)C(C)(C)COP(=O)([O-])OP(=O)([O-])OC[C@H]1O[C@@H](N2C=NC3=C2N=CN=C3N)[C@H](O)[C@@H]1OP(=O)([O-])[O-]
- H(+) (MNXM1; mnx:PROTON), H, charge 1, SMILES [H+]
- ADP (MNXM40333; chebi:456216), C10H12N5O10P2, charge -3, SMILES NC1=NC=NC2=C1N=CN2[C@@H]1O[C@H](COP(=O)([O-])OP(=O)([O-])[O-])[C@@H](O)[C@H]1O
- phosphate (MNXM9; chebi:43474), HO4P, charge -2, SMILES [H]OP(=O)([O-])[O-]
- ATP (MNXM3; chebi:30616), C10H12N5O13P3, charge -4, SMILES NC1=NC=NC2=C1N=CN2[C@@H]1O[C@H](COP(=O)([O-])OP(=O)([O-])OP(=O)([O-])[O-])[C@@H](O)[C@H]1O
- H2O (WATER; mnx:WATER), H2O, charge 0, SMILES [H]O[H]

The same reaction in each source database:
- BiGG FA181COAabcp (Fatty acyl CoA peroxisomal transport via ABC system): ADP C10H12N5O10P2 [peroxisome] + H+ [peroxisome] + Octadecenoyl-CoA (n-C18:1CoA) [peroxisome] + Phosphate [peroxisome] = Octadecenoyl-CoA (n-C18:1CoA) [cytosol] + ATP C10H12N5O13P3 [peroxisome] + H2O H2O [peroxisome]
- ModelSEED rxn09844 (fatty acyl-CoA peroxisomal transport via ABC system; FA181COAabcp; fatty acyl-CoA transport via ABC system): H2O [inside] + ATP [inside] + Octadecenoyl-CoA [outside] = ADP [inside] + Phosphate [inside] + H+ [inside] + Octadecenoyl-CoA [inside]
